The Guided Entry of Tail Anchored Protein (GET) Family (TC 3.A.19)

Transporter Classification Database family. Class 3: Primary Active Transporters; subclass 3.A: P-P-bond-hydrolysis-driven transporters. Superfamily: Guided Entry of Tail-anchored Protein (GET) Superfamily. 7 transport systems.

3.A.19.1.1  The ATP hydrolysis-dependent TRC receptor TRC40 (Asna-1) which functions as a chaparone protein, feeding into the WRB/CAML transporter complex (McDowell et al. 2020; Stefanovic and Hegde, 2007). TRC40 is homologous to the ArsA ATPase of E. coli (TC# 3.A.4.1.1) and the GET3 ATPase of yeast (TC# 8.A.26.1.1). Loss yields embryonic lethality. Tryptophan-rich basic protein (WRB) is the tail-anchored (TA) protein insertion receptor, also called congenital heart disease protein-5 (CHD5). It is related to the yeast Get1 protein in 3.A.21.1.1. Calcium-modulating cyclophilin ligand (CAML) is a mammal-specific receptor for TRC40, an ATPase targeting newly synthesized TA proteins. CAML mediates membrane insertion of TA proteins. TRC40 (Asna1) has been shown to mediate membrane insertion of two proteins, RAMP4 and Sec61beta, without the participation of other cytosolic proteins by a mechanism that depends on the presence of ATP or ADP and a protease-sensitive receptor in the ER membrane (Favaloro et al. 2010). TRC40 is required for release of Herpes simplex virus 1 (HSV1) virions (Ott et al. 2016). The functions and reciprocal interactions of the two subunits of the heteromeric TRC40 recpeptor, WBR and CAML (CAMLG), have revealed mutual dependencies for stability; CAML seems to normally be present in 5-fold excess over WBR (Colombo et al. 2016). CAMLG interacts with Classical Swine Fever Virus (CSFV) p7 and mediates calcium permeability in the ER (Gladue et al. 2018). Retro-2 (Morgens et al. 2019) protects cells from ricin and Shiga-like toxin toxicity by inhibiting ASNA1-mediated ER targeting and insertion of tail-anchored proteins (Morgens et al. 2019). Get3 (TRC40) binding to the membrane insertase supports heterotetramer formation, and phosphatidylinositol binding at the heterotetramer interface stabilizes the insertase for efficient TA insertion in vivo. McDowell et al. 2020 identified a Get2/CAML cytoplasmic helix that forms a "gating" interaction with Get3/TRC40, important for TA insertion. Structural homology with YidC and the ER membrane protein complex (EMC) suggests an evolutionarily conserved insertion mechanism for divergent substrates utilizing a hydrophilic groove (McDowell et al. 2020). The WRB subunit of the Get3 receptor is required for the correct integration of its partner CAML into the ER (Carvalho et al. 2019). Close coordination between chaperones is essential for the delivery of tail-anchored (TA) proteins containing a single C-terminal TMS to the ER by the GET pathway. For successful targeting, nascent TA proteins must be promptly chaperoned and loaded onto the cytosolic ATPase Get3 through a transfer reaction involving the chaperone SGTA and bridging factors, Get4, Ubl4a and Bag6. Keszei et al. 2021 reported cryo-EM structures of metazoan pretargeting GET complexes at 3.3-3.6 Å resolution. Get3 helix 8 and the Get4 C terminus form a composite lid over the Get3 substrate-binding chamber that is opened by SGTA. Another interaction with Get4 prevents formation of Get3 helix 4, which links the substrate chamber and ATPase domain. Both interactions facilitate TA protein transfer from SGTA to Get3 (Keszei et al. 2021).
  Example: The TRC complex of Homo sapiens TRC40 (O43681) WRB (CHO5) (O00258) CAML (P49069) [Animals]
  Substrates: protein
  Proteins: GET3 (O43681) - ATPase GET3 - Homo sapiens (Human) - Cytoplasm; GET1 (O00258) - Guided entry of tail-anchored proteins factor 1 - Homo sapiens (Human) - 3 TMS - Endoplasmic reticulum membrane / Multi-pass membrane protein; CAMLG (P49069) - Guided entry of tail-anchored proteins factor CAMLG - Homo sapiens (Human) - 3 TMS
  Structures: 6SO5
  OMIM: 601913
  PMIDs: 14702039, 15057824, 15489334, 8884272, 9712828, 9736449, 9774623, 17382883, 18477612, 19413330, 9544840, 10830953, 21444755
  Pfam: PF04420

3.A.19.1.2  GET1 protein homologue
  Example: GET1 of Aspergillus niger (A2QHQ3) [Fungi]
  Protein: get1 (A2QHQ3) - Protein get1 - Aspergillus niger (strain ATCC MYA-4892 / CBS 513.88 / FGSC A1513) - 3 TMS - Endoplasmic reticulum membrane / Multi-pass membrane protein
  PMIDs: 17259976
  Pfam: PF04420

3.A.19.1.3  Get3 ATPase homologue of 349 aas and 0 TMSs that drives the insertion of tail anchored (TA) proteins into the endoplasmic reticulum membrane. The 3-d structure of the tetramer has been solved (Suloway et al. 2012). The tetramer generates a hydrophobic chamber that probably binds the single C-terminal TMS of the TA protein.
  Example: Get3 ATPase of Methanocaldococcus jannaschii (Methanococcus jannaschii)
  Substrates: protein polypeptide chain
  Protein: MJ1142 (Q58542) - Putative arsenical pump-driving ATPase - Methanocaldococcus jannaschii (strain ATCC 43067 / DSM 2661 / JAL-1 / JCM 10045 / NBRC 100440) (Methanococcus jannaschii)
  Structures: 3UG6, 3UG7

3.A.19.1.4  ArsA1 of 777 aas. ATPase is required for the post-translational delivery of tail-anchored (TA) proteins to the chloroplast. It is also required for the accumulation of TOC34, an essential component of the outer chloroplast membrane translocon (TOC) complex (Formighieri et al. 2013, Maestre-Reyna et al. 2017). ArsA1 recognizes and selectively binds the transmembrane domain of TA proteins in the cytosol. This complex then targets the protein to the chloroplast, where the tail-anchored protein is released for insertion. This process is regulated by ATP binding and hydrolysis (Maestre-Reyna et al. 2017). Both ArsA proteins exhibit oxyanion-independent ATPase activity, but co-expression of ArsA proteins with TA-transmembrane regions showed not only that the former interacts with the latter, but that ArsA1 does not share the same ligand specificity as ArsA2. ArsA1 mainly carries TA-proteins to the chloroplast, while ArsA2 carries them to the endoplasmic reticulum (Maestre-Reyna et al. 2017). Lin et al. 2019 presented crystal structures of algal ArsA1 (a Get3 homolog) in a distinct nucleotide-free open state and bound to adenylyl-imidodiphosphate. This approximately 80-kDa protein possesses a monomeric architecture, with two ATPase domains in a single polypeptide chain. It is capable of binding chloroplast (TOC34 and TOC159) and mitochondrial (TOM7) TA proteins based on features of its transmembrane domain as well as the regions immediately before and after the transmembrane domain. Several helices located above the TA-binding groove comprise the interlocking hook-like motif implicated by mutational analyses in TA substrate recognition. The data of Lin et al. 2019 provide insights into the molecular basis of the highly specific selectivity of interactions of algal ArsA1 with the correct sets of TA substrates before membrane targeting in plant cells.
  Example: ArsA1 of Chlamydomonas reinhardtii (Chlamydomonas smithii)
  Substrates: protein
  Protein: ARSA1 (A8JGB0) - ATPase ARSA1 - Chlamydomonas reinhardtii (Chlamydomonas smithii)
  Structures: 5ZME, 5ZMF

3.A.19.1.5  ArsA2 of 362 aas (see description for ArsA1 (TC# 3.A.19.1.4) which has a similar function, but instead of targetting the chloroplast, ArsA2 targets the ER. It recognizes and selectively binds the transmembrane domain of TA proteins in the cytosol. This complex then targets to the endoplasmic reticulum by membrane-bound receptors, where the tail-anchored protein is released for insertion. This process is regulated by ATP binding and hydrolysis (Maestre-Reyna et al. 2017). ATP binding drives the homodimer towards the closed dimer state, facilitating recognition of newly synthesized TA membrane proteins. ATP hydrolysis is required for insertion. Subsequently, the homodimer reverts towards the open dimer state, lowering its affinity for the membrane-bound receptor, and returning it to the cytosol to initiate a new round of targeting.
  Example: ArsA2 of Chlamydomonas reinhardtii (Chlamydomonas smithii)
  Substrates: protein
  Protein: ARSA2 (A8IXB8) - ATPase ARSA2 - Chlamydomonas reinhardtii (Chlamydomonas smithii) - 1 TMS

3.A.19.2.1  CHD5 homologue
  Example: GET1 homologue of Glycine max (I1L4Q8) [Plants]
  Protein: LOC100815853 (I1L4Q8) - Uncharacterized protein - Glycine max (Soybean) - 3 TMS

3.A.19.2.2  CHD5 homologue
  Example: GET homologue of Arabdiopsis thaliana (Q1H5D2) [Plants]
  Protein: GET1 (Q1H5D2) - Protein GET1 - Arabidopsis thaliana (Mouse-ear cress) - 3 TMS
  Pfam: PF04420